A compound

## Properties
- Sequence: ECRYLFGGCK TTSDCCKHLG CKFRDKYCAW DFTFS (Disulfide bridge: 2-16; 9-21; 15-28)
- Type: Peptide

## Classification
- Natural toxins > Venoms > Spider venoms > Others

This compound is Hanatoxin 1.
KEGG compound C20116

## Cross-references
- PubChem: 135626576
